CAAP1 (Homo sapiens): relations recorded in Comparative Toxicogenomics Database

CAAP1 is affected by FR900359 [PMID 37730182]; N(alpha)-methyl-L-tryptophan [PMID 31054353]; Resveratrol [PMID 23557933]; Vitamin E [PMID 19244175]; aristolochic acid A [PMID 33212167]; beauvericin [PMID 29203277]; bisphenol A [PMID 31601247]; bortezomib [PMID 20977926]; buprofezin [PMID 36287832]; caffeine [PMID 35688186]; copper(II) sulfate [PMID 19549813]; coumarin [PMID 35688186]; cyclosporin A [PMID 25562108]; doxorubicin [PMID 29803840]; fulvestrant [PMID 31601247]; hydrogen peroxide [PMID 18951874]; quercetin [PMID 35688186]; temozolomide [PMID 31758290].